Left side:
- cytidine(1400) in 16S rRNA: GENERIC:11892; reactive part CMP residue (CHEBI:82748, position 1400)
- S-adenosyl-L-methionine [S-adenosyl-L-methionine zwitterion]: CHEBI:59789; formula C15H23N6O5S, charge 1; SMILES C[S+](CC[C@H]([NH3+])C(=O)[O-])C[C@H]1O[C@@H](n2cnc3c(N)ncnc32)[C@H](O)[C@@H]1O
Right side:
- 5-methylcytidine(1400) in 16S rRNA: GENERIC:11893; reactive part 5-methylcytidine 5'-phosphate residue (CHEBI:74483, position 1400)
- S-adenosyl-L-homocysteine [S-adenosyl-L-homocysteine zwitterion]: CHEBI:57856; formula C14H20N6O5S, charge 0; SMILES Nc1ncnc2c1ncn2[C@@H]1O[C@H](CSCC[C@H]([NH3+])C(=O)[O-])[C@@H](O)[C@H]1O
- H(+) [hydron]: CHEBI:15378; formula H, charge 1; SMILES [H+]
Reaction SMILES (left to right): *O[C@H]1[C@@H](O)[C@H](N2C=CC(N)=NC2=O)O[C@@H]1COP(*)(=O)[O-].C[S+](CC[C@H]([NH3+])C(=O)[O-])C[C@H]1O[C@@H](N2C=NC3=C2N=CN=C3N)[C@H](O)[C@@H]1O>>*O[C@H]1[C@@H](O)[C@H](N2C=C(C)C(N)=NC2=O)O[C@@H]1COP(*)(=O)[O-].NC1=NC=NC2=C1N=CN2[C@@H]1O[C@H](CSCC[C@H]([NH3+])C(=O)[O-])[C@@H](O)[C@H]1O.[H+]
Status: approved, chemically balanced.

Enzymes curated in Swiss-Prot (1 proteins, 1 organisms):
- Thermus thermophilus (strain ATCC 27634 / DSM 579 / HB8): rsmF, Ribosomal RNA small subunit methyltransferase F (Q5SII2; experimental; PMID:20558545)

Literature: PMID:20558545

These participants make up RHEA:47732: cytidine(1400) in 16S rRNA + S-adenosyl-L-methionine = 5-methylcytidine(1400) in 16S rRNA + S-adenosyl-L-homocysteine + H(+)
Specific form of: a cytidine in rRNA + S-adenosyl-L-methionine = a 5-methylcytidine in rRNA + S-adenosyl-L-homocysteine + H(+) (RHEA:61484)
